Nrf2-mediated anti-inflammatory polarization of macrophages as therapeutic targets for osteoarthritis
Nrf2-mediated anti-inflammatory polarization of macrophages as therapeutic targets for osteoarthritis. Lin Wang, et al. Front Immunol. 2022;13:967193. PMC9411667, F2

The most studied several pathways relative to reprogramming of macrophages. TGF-βcan interact with phosphorylated type II and type I receptors activating receptor-regulated SMADs (R-SMADs, a heterodimer of SMAD2 and SMAD3) to form the heteromeric trimer with SMAD4. The nuclear translocation of R-SMAD can promote the M2 polarization, while SMAD6 and SMAD7 as the negative regulators of TGF-β signaling transduction are also the target genes. Besides, due to the ligation of DAMPs with TLRs, especially TLR4, MyD88 and TRIF, TLR adaptors containing a Toll/IL-1 receptor (TIR) domain, can bind directly to TLRs and recruit MAL and TRAM, while SARM negatively can regulate the pathways. TIR-domain-containing adaptor-inducing interferon-β (dependent on TRIF) can be recruited and then activates TRAF6, and IκBs (especially IκBα) can degrade leading to the release of NF-κB (P50/65) and its translocation to the nucleus, which can promote the M1 polarization. TLR signaling cascade can also activate NOTCH and NLRP3 signaling, which can regulate pro-inflammatory responses via the regulated transcription of NF-κB. However, NOTCH4 can negatively regulate the TLR/NF-κB signaling. Finally, STAT/JAK signaling pathway start from tyrosine kinase-associated receptors binding various cytokines and growth factors, followed by the phosphorylation of these receptors and JAKs, and the initiation of the phosphorylation and activation of STATs. Generally, the activation of STAT6 signaling can promote M2 phenotype, while STAT1 and STAT3 can perform complicatedly under the effects of various cytokines or growth factors. JAKs can also activate PI3K/AKT signaling pathway, promoting M2 polarization, which can play a collaborative role in JAK/STAT6 signaling pathway. In addition, STATs can also be activated by JNK and P38, which belongs to extracellular signal-regulated kinases (ERKs), promoting M1 polarization.

Possible Homo sapiens genes, matched automatically to the figure's text: SMAD6, SMAD7, NOTCH1, NLRP3, NOTCH4, SMAD4, TRAF6, MYD88, MAL, MTOR, STAT1, STAT3, STAT6, JAK1, JAK2, JAK3
Possible Mus musculus genes, matched automatically to the figure's text: Smad6, Smad7, Notch1, Nlrp3, Notch4, Smad4, Traf6, Myd88, Mal, Mtor, Stat1, Stat3, Stat6, Jak1, Jak2, Jak3
